SPRR2F: pathway-derived functional interactions
Reactome functional interaction network. Organism: Homo sapiens.

- SPRR2F is acted on by [catalysis] CASP14.
- SPRR2F is functionally linked, without direction, to [same complex, shared input] CDSN, CSTA, EVPL, IVL, LCE1A, LCE3D, LORICRIN, PI3, PPL, RPTN, TCHH, TGM1.